Pathway: L-histidine degradation into L-glutamate
Organism: Burkholderia mallei (strain NCTC 10247)

Class: Amino-acid degradation

Sub-pathway: N-formimidoyl-L-glutamate from L-histidine
Step 1 of 3: Histidine ammonia-lyase, gene hutH (BMA10247_1681), UniProt A3MLT7, EC 4.3.1.3
  L-histidine = trans-urocanate + NH4(+) [RHEA:21232]
  Location: Cytoplasm
  Evidence for the pathway: by sequence model
